MNXR191668: laccase

Reaction: 4 coniferyl alcohol radical + 2 H2O = O2 + 4 (E)-coniferol
Mass and charge balanced.
Compounds:
- coniferyl alcohol radical (MNXM1106916; metacycM:CPD-18761), C10H11O3, charge 0, SMILES COC1=C/C(=C/[CH]CO)C=CC1=O
- H2O (WATER; mnx:WATER), H2O, charge 0, SMILES [H]O[H]
- O2 (MNXM735438; chebi:15379), O2, charge 0, SMILES O=O
- (E)-coniferol (MNXM880; chebi:17745), C10H12O3, charge 0, SMILES COC1=CC(/C=C/CO)=CC=C1O
EC numbers: 1.10.3.2 (laccase)

The same reaction in each source database:
- MetaCyc RXN-17351: 4 coniferyl alcohol + dioxygen => 4 coniferyl alcohol radical + 2 H2O
- ModelSEED rxn44807: O2 + 4 Coniferol = 2 H2O + 4 coniferyl alcohol radical
